Curated chemical-gene interactions, Comparative Toxicogenomics Database
Organism: Rattus norvegicus

Effects on cell and tissue processes:
- the compound results in decreased cell population proliferation, in Pulmonary Alveoli, Macrophages (PMID 27693498)
- the compound results in increased neutrophil migration, in Lung (PMID 27693498)

Compound: barium chromate (MeSH C481392)
